Reaction: 1,2,4-butanetriol (MNXM1106823) + NADP(+) (MNXM5) = (3R)-3,4-dihydroxybutanal (MNXM167520) + H(+) (MNXM1) + NADPH (MNXM738702)
Mass and charge balanced.
Compounds:
- 1,2,4-butanetriol (MNXM1106823; chebi:88063), C4H10O3, charge 0, SMILES OCCC(O)CO
- NADP(+) (MNXM5; chebi:58349), C21H25N7O17P3, charge -3, SMILES NC(=O)C1=CC=C[N+]([C@@H]2O[C@H](COP(=O)([O-])OP(=O)([O-])OC[C@H]3O[C@@H](N4C=NC5=C4N=CN=C5N)[C@H](OP(=O)([O-])[O-])[C@@H]3O)[C@@H](O)[C@H]2O)=C1
- (3R)-3,4-dihydroxybutanal (MNXM167520; metacycM:CPD0-2582), C4H8O3, charge 0, SMILES O=CC[C@@H](O)CO
- H(+) (MNXM1; mnx:PROTON), H, charge 1, SMILES [H+]
- NADPH (MNXM738702; chebi:57783), C21H26N7O17P3, charge -4, SMILES NC(=O)C1=CN([C@@H]2O[C@H](COP(=O)([O-])OP(=O)([O-])OC[C@H]3O[C@@H](N4C=NC5=C4N=CN=C5N)[C@H](OP(=O)([O-])[O-])[C@@H]3O)[C@@H](O)[C@H]2O)C=CC1

The same reaction in each source database:
- MetaCyc: 1,3,4-butanetriol + NADP+ <=> (3R)-3,4-dihydroxybutanal + NADPH + H+
- ModelSEED: NADP + 1,3,4-butanetriol = NADPH + H+ + (3R)-3,4-dihydroxybutanal

Names: alcohol dehydrogenase (NADP(+))
EC numbers: 1.1.1.2 (alcohol dehydrogenase (NADP(+)))
Source identifiers: MetaCyc RXN0-7154, ModelSEED rxn47667
MetaNetX MNXR123392
